Relations of Homo sapiens NR1I2 in Comparative Toxicogenomics Database, through Pathway Commons (part 1 of 2)
Pathway Commons computed the links between genes from records about chemicals. Many just mean that two genes share a chemical or a treatment in the cited papers.

NR1I2 catalyses a step that precedes the step catalysed by AGT [PMID 16003179, 22790967]; APOA1 [PMID 20079722]; GSR [PMID 1901343, 24204015, 26616219]; LDHB [PMID 23437403, 24204015, 26616219]; LDLR [PMID 12107554, 20079722]; LPL [PMID 15910848, 22790967]; NNT [PMID 23504317, 24204015, 26616219]; NR1I3 [PMID 24204015, 26616219, 32428594]; PC [PMID 23504317, 24204015, 26616219]; PPARD [PMID 22790967, 29289645]; SOD1 [PMID 24204015, 26616219, 29419416].
NR1I2 changes the state of ADIPOQ [PMID 24204015, 24802182, 26616219]; AGER [PMID 19833897, 24204015, 26616219]; ALB [PMID 16313995, 24204015, 26616219]; APOA1 [PMID 20079722]; APOB [PMID 19489629, 24204015, 26616219]; APOE [PMID 24204015, 24802182, 26616219]; AZGP1 [PMID 24204015, 24802182, 26616219]; BID [PMID 12388107, 19587355, 24204015, 26616219]; C1R [PMID 24204015, 24802182, 26616219]; C1S [PMID 24204015, 24802182, 26616219]; CALU [PMID 24204015, 24802182, 26616219]; CASP1 [PMID 24204015, 26616219, 27783111, 35607288, 35961541]; CASP3 [PMID 17309078, 18004065, 22524206, 23453443, 24204015, 24349266 and 9 more]; CASP9 [PMID 24204015, 26616219, 30431688]; CCL2 [PMID 16600694, 17665966, 19158351, 22036992, 23329836, 24204015 and 2 more]; CEACAM1 [PMID 19924377, 24204015, 26616219]; CEBPA [PMID 24204015, 24376792, 26616219]; CEBPB [PMID 24204015, 24376792, 26616219]; CEBPD [PMID 24204015, 24376792, 26616219]; CES1 [PMID 16282638, 20079722]; CFL1 [PMID 24204015, 24802182, 26616219]; CHD2 [PMID 24204015, 26616219, 29042441]; COL1A1 [PMID 24204015, 24802182, 26616219]; COL1A2 [PMID 24204015, 24802182, 26616219]; COL3A1 [PMID 24204015, 24802182, 26616219].
NR1I2 changes the state of COL4A2 [PMID 24204015, 24802182, 26616219]; COL5A1 [PMID 24204015, 24802182, 26616219]; COL6A1 [PMID 24204015, 24802182, 26616219]; COL6A2 [PMID 24204015, 24802182, 26616219]; CTSL [PMID 24204015, 24802182, 26616219]; CXCL5 [PMID 24204015, 26616219, 32613381]; CXCL8 [PMID 17665966, 21682256, 24204015, 26616219, 35264022]; DAXX [PMID 14505347, 24204015, 26616219]; EDN1 [PMID 24204015, 24376792, 26616219]; ELANE [PMID 20079722, 25920576]; ENO1 [PMID 24204015, 24802182, 26616219]; ENO2 [PMID 24204015, 24802182, 26616219]; EP300 [PMID 24204015, 25192544, 26616219]; ERBB2 [PMID 18655187, 24204015, 26616219]; FN1 [PMID 16320596, 21829520, 24204015, 24802182, 26616219]; GCG [PMID 838844, 24204015, 26616219]; GH1 [PMID 838844, 24204015, 26616219]; GHRL [PMID 15998659, 22790967, 24204015, 26616219, 28834253]; GPT [PMID 24204015, 26616219, 37586544]; GSDMD [PMID 24204015, 26616219, 35607288]; GSN [PMID 24204015, 24802182, 26616219]; HBB [PMID 24204015, 25679220, 26616219, 28911973]; HIBCH [PMID 24204015, 24802182, 26616219]; HIF1A [PMID 24204015, 25192544, 26616219]; HMGB1 [PMID 19833897, 24204015, 26616219].
NR1I2 changes the state of HNF4A [PMID 17992261, 24204015, 26616219]; HP [PMID 24204015, 24802182, 26616219]; HSP90AA1 [PMID 18655187, 24204015, 26616219]; HSP90B1 [PMID 24204015, 24802182, 26616219]; HSPB1 [PMID 24204015, 24802182, 26616219]; ICAM1 [PMID 15304054, 24204015, 26616219]; IL18 [PMID 24204015, 26616219, 34212273, 35607288]; IL1B [PMID 19861503, 24204015, 26341651, 26616219, 30031708, 30802477 and 5 more]; IL6 [PMID 14766238, 15304054, 15528032, 17665966, 21682256, 22036992 and 10 more]; INS [PMID 838844, 9032110, 10430617, 10967106, 15153144, 15531508 and 24 more]; IRS1 [PMID 10430617, 24204015, 26616219]; JUN [PMID 19833897, 24204015, 26616219, 28478229]; KCNMA1 [PMID 21413024, 24204015, 26616219]; KCNMB1 [PMID 21413024, 24204015, 26616219]; MAFA [PMID 24204015, 26616219]; MAP1LC3B [PMID 29908302]; MAP3K5 [PMID 14505347, 24204015, 26616219]; MMP1 [PMID 24204015, 26616219]; MMP2 [PMID 24204015, 26179980, 26616219]; MMP9 [PMID 24204015, 26616219, 28478229]; MTOR [PMID 24204015, 26616219]; NAMPT [PMID 23536823, 24204015, 26616219]; NCOR1 [PMID 24204015, 26616219, 33930463]; NR2F1 [PMID 17992261, 24204015, 26616219]; PAIP2 [PMID 12820898, 24204015, 26616219].
NR1I2 changes the state of PARP1 [PMID 17309078, 24204015, 26616219, 28478229]; PEBP1 [PMID 24204015, 24802182, 26616219]; PIK3R1 [PMID 10430617, 24204015, 26616219]; PKM [PMID 23086999, 24204015, 26616219]; PPARGC1A [PMID 24204015, 26616219, 35445903]; PPY [PMID 15998659, 22790967]; PSMB5 [PMID 24204015, 24802182, 26616219]; PTGDS [PMID 24204015, 24802182, 26616219]; PTK2 [PMID 17065336, 17309078, 18973755, 19767878, 19892008, 20224876 and 10 more]; PYY [PMID 15998659, 22790967]; RELA [PMID 19833897, 24204015, 26616219, 28478229, 33930463]; S100A12 [PMID 19833897, 24204015, 26616219]; S100A8 [PMID 19833897, 24204015, 26616219]; S100A9 [PMID 24204015, 24802182, 26616219]; SELE [PMID 15304054, 24204015, 26616219]; SERPINE1 [PMID 16320596, 24204015, 26616219]; SERPINF1 [PMID 24204015, 24802182, 26616219]; SHBG [PMID 17992261, 24204015, 26616219]; SIRT1 [PMID 24204015, 24451382, 26616219]; SLC2A5 [PMID 12820898, 24204015, 26616219]; SOD1 [PMID 12626432, 24204015, 26616219]; SOD2 [PMID 17309078, 24204015, 24802182, 26616219]; SREBF1 [PMID 20079722, 30140005]; SRI [PMID 24204015, 26616219, 33930463]; TAGLN [PMID 24204015, 24802182, 26616219].
NR1I2 changes the state of TAS1R1 [PMID 24204015, 26616219, 33992720]; TAS1R2 [PMID 24204015, 26616219, 33992720]; TAS1R3 [PMID 24204015, 26616219, 33992720]; TCF19 [PMID 24204015, 26616219, 29042441]; TGFB1 [PMID 17199790, 24204015, 26616219]; TIMP1 [PMID 24204015, 24802182, 26616219]; TNF [PMID 11726202, 24204015, 26341651, 26616219, 30031708, 30802477 and 5 more]; TNFRSF11B [PMID 19924377, 24204015, 26616219]; TXN [PMID 24204015, 24802182, 26616219]; UCHL3 [PMID 24204015, 24802182, 26616219]; VCAM1 [PMID 15304054, 24204015, 26616219]; VEGFA [PMID 12147617, 24204015, 26616219]; VIM [PMID 24204015, 24802182, 26616219]; XBP1 [PMID 24204015, 26616219, 31022492]; XRCC5 [PMID 22926048, 24204015, 26616219]; XRCC6 [PMID 22926048, 24204015, 26616219]; YY1 [PMID 24204015, 26616219, 35445903].
NR1I2 controls consumption of amprenavir [PMID 18799805]; midazolam [PMID 18799805]; nelfinavir [PMID 18799805]; paracetamol [PMID 19460945]; saquinavir [PMID 18799805].
NR1I2 controls expression of ABCB1 [PMID 20041327, 21459122, 23707768, 25472953, 26775663, 27918128 and 1 more]; ABCC3 [PMID 28058446, 34217791]; ACTA2 [PMID 22790967]; AHR [PMID 28058446, 28428138]; ANGPTL4 [PMID 21127053]; APOA4 [PMID 22790967]; AQP3 [PMID 21127053]; BHLHE40 [PMID 21127053]; BMP4 [PMID 21127053]; CCN1 [PMID 21127053]; CCR6 [PMID 21127053]; CCR7 [PMID 21127053]; CD36 [PMID 22790967, 28058446, 29425287]; CDKN1A [PMID 28058446]; CDKN2B [PMID 21127053]; CES2 [PMID 17003103]; CFD [PMID 22790967]; CIDEC [PMID 22790967]; COL1A1 [PMID 22790967]; CPT1A; CYP1A1 [PMID 28058446]; CYP24A1 [PMID 21115105, 21127053]; CYP26A1 [PMID 21127053]; CYP2B6 [PMID 12695351, 20361990, 25313206, 28289823]; CYP2C9 [PMID 14600250, 20735727].
NR1I2 controls expression of CYP2S1 [PMID 21127053]; CYP3A4 [PMID 12072427, 12235278, 12695340, 17003103, 17293382, 18332045 and 26 more]; CYP7A1 [PMID 21127053, 22790967]; CYP7B1 [PMID 22790967]; CYP8B1 [PMID 21127053]; DGAT2 [PMID 22790967]; EDN1 [PMID 21127053]; EGR1 [PMID 21127053]; EGR2 [PMID 21127053]; EGR4 [PMID 21127053]; EPAS1 [PMID 21127053]; FABP2 [PMID 22790967]; FABP4 [PMID 33901630]; FGF19 [PMID 17696253]; FGF21 [PMID 28088388]; FOXA1 [PMID 21127053]; G6PC1 [PMID 24204015]; GADD45B [PMID 21127053]; GATA5 [PMID 21127053]; GCK [PMID 26616219]; GCLC [PMID 30291945]; GSTA1 [PMID 29425287]; HAVCR1 [PMID 30291945]; HBEGF [PMID 21127053]; HDAC5 [PMID 21127053].
NR1I2 controls expression of HEY1 [PMID 21127053]; HIF1A [PMID 21127053]; HMOX1 [PMID 30291945]; HNF4A [PMID 21127053]; IGFBP1 [PMID 21127053]; IGFBP3 [PMID 21127053]; IGFBP4 [PMID 21127053]; JUN [PMID 21127053]; KLF2 [PMID 21127053]; KLF5 [PMID 21127053]; KLF6 [PMID 21127053]; LEFTY1 [PMID 21127053]; LTA [PMID 22790967]; MAFF [PMID 21127053]; NFE2L2 [PMID 30291945]; NPAS1 [PMID 21127053]; NPPB [PMID 21127053]; NR1H4 [PMID 22790967]; PCK1 [PMID 24204015]; PIP4K2A [PMID 21127053]; PPARG [PMID 22790967]; PRKAB1 [PMID 29908302]; SELE [PMID 26775663]; SERPINA4 [PMID 21127053]; SERPINB1 [PMID 21127053].
NR1I2 controls expression of SERPINB8 [PMID 21127053]; SERPINB9 [PMID 21127053]; SERPINE1 [PMID 21127053]; SGK2 [PMID 21127053, 24204015]; SLC22A1 [PMID 26920453]; SLC2A2 [PMID 26616219]; SLCO2B1 [PMID 34217791]; SMAD9 [PMID 21127053]; SOCS3 [PMID 21127053]; SQSTM1 [PMID 29908302]; STAT5A [PMID 21127053]; SULT1E1 [PMID 21764778]; SULT2A1; TP53 [PMID 29908302]; UGT1A1 [PMID 18098064, 25472953]; VCAM1 [PMID 26775663]; VEGFA; VEGFD [PMID 21127053].
NR1I2 controls production of lipid [PMID 20079722]; triglyceride [PMID 22790967].
NR1I2 has its state changed by ABCB1 [PMID 8001500, 10580886, 14977870, 15039302, 15112361, 26238175]; ABCC10 [PMID 14977870, 15650019, 15864135, 16819505, 18839173, 19841739]; ADCYAP1 [PMID 14613717, 16054614, 19926922, 21291553]; ADCYAP1R1 [PMID 14613717, 16054614, 19926922, 21291553]; ADIPOQ [PMID 14613717, 15650019, 16054614, 19081562, 21291553, 22223399]; AKR1C3 [PMID 14613717, 15650019, 16054614, 19010312, 20036328, 21291553 and 3 more]; AKR1C4 [PMID 14613717, 16054614, 21291553, 21570127]; AKR1D1 [PMID 16054614, 18624455, 21291553]; ALB [PMID 21115097, 27016408, 31538121]; ALPP [PMID 1495895, 21291553, 33049310]; BMP15 [PMID 15650019, 16054614, 21291553, 22223399, 22366471]; BMP2 [PMID 14613717, 15650019, 16054614, 20639315, 21291553, 22223399 and 1 more]; CD36 [PMID 33049310, 35380827]; CGA [PMID 14613717, 15650019, 16054614, 19501113, 20378682, 20926582 and 3 more]; CGB3 [PMID 8263139, 14613717, 15650019, 16054614, 16085667, 18191855 and 18 more]; CGB5 [PMID 8263139, 14613717, 15650019, 16054614, 16085667, 18191855 and 18 more]; CGB8 [PMID 8263139, 14613717, 15650019, 16054614, 16085667, 18191855 and 18 more]; COMT [PMID 15288375, 15650019, 16054614, 21291553, 22223399]; CRH [PMID 14613717, 16054614, 17170093, 21291553]; CX3CL1 [PMID 14613717, 16054614, 18292196, 21291553]; CXCL8 [PMID 23845848, 28238931]; CYP11A1 [PMID 11226075, 11502818, 14613717, 15819722, 16054388, 16054614 and 3 more]; CYP11B1 [PMID 16054388, 16054614]; CYP11B2 [PMID 16054614, 21384875]; CYP17A1 [PMID 14522586, 15555913, 15562394, 15640159, 15666818, 15934942 and 7 more].
NR1I2 has its state changed by CYP19A1 [PMID 9435150, 12568797, 15650019, 16024248, 16030167, 16054388 and 9 more]; CYP1A1 [PMID 15650019, 15720144, 16054614, 19879933, 21291553, 22223399 and 4 more]; CYP1A2 [PMID 12814970, 16054614, 20707407, 21641981, 27137136, 33049310 and 1 more]; CYP1B1 [PMID 9168260, 15479032, 15720144, 15958554, 16054614, 19666078 and 6 more]; CYP2A13 [PMID 27137136, 33049310]; CYP2B6 [PMID 16054614, 20686338, 21115097, 23179081, 23524664, 27839851 and 1 more]; CYP2C19 [PMID 9714305, 15650019, 16054614, 21291553, 22223399, 24548679 and 2 more]; CYP2C9 [PMID 15650019, 20735727, 23545481, 25986145, 27539372]; CYP3A4 [PMID 2509067, 15650019, 16035367, 16054614, 20735727, 22186153 and 6 more]; CYP3A7 [PMID 15985487, 21291553, 33049310]; DIO1 [PMID 16131326, 16935842, 17105838, 21565810, 23397585, 33049310]; DIO2 [PMID 23397585, 26004626, 33049310]; DIO3 [PMID 23397585, 33049310]; ESR1 [PMID 15650019, 16054614, 16061840, 21291553, 22223399]; ESRRA [PMID 15650019, 16054614, 20351196, 21291553, 22223399]; F2 [PMID 14613717, 16054614, 21291553, 22207716]; F2R [PMID 14613717, 16054614, 21291553, 22207716]; F2RL3 [PMID 14613717, 16054614, 21291553, 22207716]; FGF8 [PMID 15650019, 16054614, 21291553, 22223399]; FGF9 [PMID 14613717, 15650019, 16054614, 21291553, 22223399, 22798350 and 2 more]; FLG [PMID 16054614, 24380925, 28525834, 33049310]; FSHB [PMID 8263139, 14613717, 15070871, 15650019, 16054614, 17028438 and 30 more]; GDF9 [PMID 15650019, 16054614, 21291553, 22223399, 22366471]; GNRH1 [PMID 14613717, 16054614, 19261682, 21291553]; GSTA1 [PMID 14613717, 16054614, 21291553, 23650189, 33049310].
NR1I2 has its state changed by GSTA3 [PMID 14613717, 16054614, 18426392, 21291553, 23650189, 33049310]; HSD11B1 [PMID 17963371, 21291553, 21453287]; HSD17B1 [PMID 15650019, 16054388, 16054614, 18855374, 21291553, 22223399 and 1 more]; HSD17B12 [PMID 15650019, 16054614, 16166196, 17280614, 17641292, 21291553 and 1 more]; HSD17B2 [PMID 15650019, 16054388, 16054614, 18855374, 21291553, 22223399 and 1 more]; HSD17B4 [PMID 15650019, 16054388, 16054614, 21291553, 22223399, 33049310]; HSD17B7 [PMID 15650019, 16054388, 16054614, 21291553, 22223399, 33049310]; HSD3B1 [PMID 14613717, 16054388, 16054614, 21291553, 33049310]; HSPA1A [PMID 23845848, 31730894]; IGF1 [PMID 14613717, 15650019, 16054614, 17656051, 19081562, 21239528 and 9 more]; IGF2 [PMID 15650019, 16054614, 21291553, 22223399, 24055520, 33049310]; IL6 [PMID 21291553, 33049310]; LEP [PMID 14613717, 16054614, 19849856, 21291553]; LEPR [PMID 14613717, 16054614, 19849856, 21291553]; LHB [PMID 8263139, 14613717, 15650019, 16054614, 16740971, 17154301 and 15 more]; MUC1 [PMID 18839173, 30041514]; NAMPT [PMID 14613717, 15650019, 16054614, 21291553, 22223399, 23315983]; NCOR2; NOG [PMID 14613717, 16054614, 20639315, 21291553]; NR5A1 [PMID 14613717, 16054614, 20045459, 21291553]; PAEP [PMID 14613717, 15852231, 16054614, 21291553]; PAPPA [PMID 14613717, 16054614, 20130263, 21291553]; PIAS1; POMC [PMID 14613717, 16054614, 19489000, 21291553, 21332028]; PRL [PMID 2943108, 12650681, 14613717, 15650019, 16054614, 21291553 and 2 more].
NR1I2 has its state changed by RAD50 [PMID 14613717, 16054614, 21291553, 21520325]; SLC19A3 [PMID 26528626, 33049310]; SLC22A1 [PMID 24947867, 25106415, 26238175, 33049310]; SLC22A11 [PMID 20639259, 33049310]; SLC22A12 [PMID 20639259, 33049310]; SLC22A2 [PMID 19740083, 24001450, 32305507, 33049310]; SLC22A3 [PMID 21697722, 23562376, 33049310]; SLC22A6 [PMID 16054614, 16857889, 17255469, 21115097, 21244849, 33049310]; SLC22A8 [PMID 16054614, 21244849, 33049310]; SLC31A1 [PMID 15650019, 25594011]; SLC47A1 [PMID 19172157, 22419765, 24001450, 27871888, 33049310]; SLC47A2 [PMID 22419765, 24001450, 27871888, 33049310]; SLCO1A2 [PMID 24947867, 26238175]; SLCO1B1 [PMID 15883047, 16054614, 16534140, 17963371, 21291553, 21311750 and 4 more]; SLCO1B3 [PMID 15883047, 16054614, 16534140, 17963371, 21291553, 21311750 and 3 more]; SLCO2A1 [PMID 24947867, 26238175]; SLCO2B1 [PMID 24947867, 26238175]; SLCO5A1 [PMID 24947867, 26238175]; SMAD2 [PMID 14613717, 16054614, 21291553]; SMAD3 [PMID 14613717, 16054614, 21291553]; SRD5A1 [PMID 16054614, 21291553, 23183084, 25463305]; STS [PMID 16054388, 21291553, 33049310]; SULT1E1 [PMID 15650019, 16054614, 21291553, 22223399]; SULT2A1 [PMID 15883047, 16054614, 17963371, 21291553, 21311750]; SUMO3.
NR1I2 has its state changed by TBX19 [PMID 16390921, 33049310]; TGFB1 [PMID 14613717, 15650019, 16054614, 18511507, 18635743, 21291553 and 1 more]; TNF [PMID 14613717, 15650019, 16030167, 16054614, 16891052, 19092986 and 3 more]; TP53 [PMID 23845848, 29471073]; VIP [PMID 14613717, 16054614, 19926922, 21291553]; VKORC1 [PMID 20735727, 25986145].
NR1I2 is affected by (+)-artemisinin; (+)-catechin [PMID 29933105]; (+)-schisandrin B; (+)-trans-(S)-allethrin [PMID 19249324]; (-)-secoisolariciresinol [PMID 15885729]; (3-phenoxyphenyl)methanol; (E,E)-germacrone [PMID 23850985]; (R,R,R)-alpha-tocopherol [PMID 17936189]; (S)-naringenin [PMID 25455453]; (Z)-ligustilide [PMID 21524698]; 1,1,1-Trichloro-2-(o-chlorophenyl)-2-(p-chlorophenyl)ethane [PMID 15548381]; 1,1,1-trichloro-2,2-bis(4-hydroxyphenyl)ethane; 1,2,5,6,9,10-hexabromocyclododecane [PMID 25680588, 36572169]; 1-(3-chlorophenyl)piperazine [PMID 21402137]; 1-Hydroxypyrene; 10H-phenothiazine; 13-cis-retinal [PMID 16632523]; 17alpha-ethynylestradiol [PMID 28259787]; 17alpha-hydroxyprogesterone; 17beta-estradiol [PMID 15650019]; 17beta-hydroxy-5alpha-androstan-3-one [PMID 32682830]; 1H-indole [PMID 33002526]; 2,2',4,4',5,5'-hexachlorobiphenyl [PMID 15885729, 22664347, 23770461, 25680588, 36893891]; 2,2',4,4'-Tetrabromodiphenyl ether [PMID 17324954, 24218150, 25680588]; 2,2',4,4'-tetrachlorobiphenyl [PMID 25680588].
NR1I2 is affected by 2,2'-Bisphenol F; 2,2-diphenylacetic acid 2-(diethylamino)ethyl ester [PMID 25455453]; 2,3',4,4',5-Pentachlorobiphenyl [PMID 15885729, 25680588]; 2,3,7,8-tetrachlorodibenzodioxine [PMID 19770486, 21215274, 21724226, 28571685]; 2,4,5-trichlorophenol; 2,4-D; 2,4-Dihydroxybenzophenone; 2,4-dibromophenyl 2,4,6-tribromophenyl ether [PMID 25680588]; 2,6-dichloro-4-nitroaniline; 2,8-bis-Trifluoromethyl-4-quinoline carboxylic acid [PMID 25313206]; 2-(1-naphthalenylmethyl)-3-(2-oxolanyl)propanoic acid 2-(diethylamino)ethyl ester [PMID 25455453]; 2-acetamidofluorene [PMID 16381673]; 2-benzyl-4-chlorophenol [PMID 28728110]; 2-methyl-1H-indole [PMID 32092453]; 2-tert-butylhydroquinone; 3,3',5,5'-tetrabromobisphenol A [PMID 25680588]; 3,3',5,5'-tetraiodothyroacetic acid; 3,3',5-triiodo-L-thyronine; 3,3'-Dimethylbenzidine; 3,3'-diindolylmethane [PMID 25542144]; 3,4-methylenedioxymethamphetamine [PMID 21402137]; 3,5-xylenol [PMID 27665777]; 3-Methyl-4-(2,6,6-trimethyl-2-cyclohexen-1-yl)-3-buten-2-one; 3-iodoprop-2-yn-1-yl butylcarbamate; 3-oxo-5beta-cholanic acid [PMID 15708356].